Candidate Homo sapiens genes, from OCR of the figure and alias matching: TRADD, TRAF2, TRAF3, MLKL, FADD, NEB, ITCH, CASP7, CXCL2, FAS, IL18R1, SOCS3, JUNB, NOD2, SELE, ICAM1

Caption: TNF signaling pathway diagram for this study. TNF = tumor necrosis factor.
Paper: Network-based pharmacology and molecular docking exploring the “Bupleuri Radix-Scutellariae Radix” mechanism of action in the viral hepatitis B treatment. Piao Long, et al. Medicine (Baltimore). 2022 Dec 2;101(48):e31835. PMC9726313, F8
Pathway figure: Network-based pharmacology and molecular docking exploring the “Bupleuri Radix-Scutellariae Radix” mechanism of action in the viral hepatitis B treatment
